An enzyme

Reaction
* S-adenosyl-L-methionine + adenine2142 in 25S rRNA = S-adenosyl-L-homocysteine + N1-methyladenine2142 in 25S rRNA

Reactions in KEGG
* S-Adenosyl-L-methionine + Adenine in rRNA <=> S-Adenosyl-L-homocysteine + N1-Methyladenine in rRNA (R10497)

Substrates
* S-adenosyl-L-methionine; adenine2142 in 25S rRNA

Products
* S-adenosyl-L-homocysteine; N1-methyladenine2142 in 25S rRNA

Name of this enzyme: 25S rRNA (adenine2142-N1)-methyltransferase
EC 2.1.1.286
Class: Transferases > Transferring one-carbon groups > Methyltransferases
Systematic name: S-adenosyl-L-methionine:25S rRNA (adenine2142-N1)-methyltransferase
Also called: BMT2 (gene name); 25S rRNA m1A2142 methyltransferase

Comment
* In the yeast Saccharomyces cerevisiae this methylation is important for resistance towards hydrogen peroxide and the antibiotic anisomycin.

Orthologs
* 25S rRNA (adenine2142-N1)-methyltransferase (BMT2, K18849): human SAMTOR; budding yeast BMT2

History
* EC 2.1.1.286 created 2013

References
* Sharma S et al. Identification of a novel methyltransferase, Bmt2, responsible for the N-1-methyl-adenosine base modification of 25S rRNA in Saccharomyces cerevisiae. Nucleic Acids Res 41:5428-43 (2013) PMID:23558746
